Pathway figure: The estimated network topology and enriched pathways in the metabolomics study for the benign class (left) and cancer class (right)
Paper: Network-based pathway enrichment analysis with incomplete network information. Jing Ma, et al. Bioinformatics. 2016 Oct 15;32(20):3165-3174. PMC5939912, Fig. 2

Caption: The estimated network topology and enriched pathways in the metabolomics study for the benign class (left) and cancer class (right). Dashed lines represent edges that are present in only one class. Nodes in multiple colors are present in multiple pathways (Color version of this figure is available at Bioinformatics online.)
